950 (SBML model, repository marinaEM/Hipathia_IFN1_Renin-Angiotensin_analysis)

Organism: Homo sapiens


Species
- IKK-TBK1_complex: symbol csa18; levels 0-1; fixed; hgnc TBK1; Ensembl ENSG00000183735; UniProt Q9UHD2 TBK1; EC 2.7.11.1; refseq NM_013254; hgnc 11584; GeneID 29110; hgnc CHUK
- ribosomal_space_40S_space_subunit_complex: symbol csa48; levels 0-1; fixed
- ISGF3_complex: symbol csa4; levels 0-1; refseq NM_007315; hgnc STAT1; UniProt P42224 STAT1; GeneID 6772; hgnc 11362; Ensembl ENSG00000115415; UniProt P52630 STAT2; hgnc STAT2
- receptor_space_complex_complex_cell: symbol csa10; levels 0-1; GeneID 163702; hgnc IFNLR1; UniProt Q8IU57 IFNLR1; Ensembl ENSG00000185436; hgnc 18584; refseq NM_170743; EC 2.7.10.2; GeneID 7297
- Ifn_space_lambda_complex: symbol csa60; levels 0-1; UniProt Q8IU54 IFNL1; GeneID 282618; refseq NM_172140; Ensembl ENSG00000182393; hgnc IFNL1; hgnc 18363; Ensembl ENSG00000272395; hgnc IFNL4
- 80S_space_ribosome_complex: symbol csa44; levels 0-1
- ribosomal_space_60S_space_subunit_complex: symbol csa47; levels 0-1; fixed
- RIG-I-MAVS_complex_mitochondrion: symbol csa17; levels 0-1; UniProt Q7Z434 MAVS; hgnc MAVS; Ensembl ENSG00000088888; GeneID 57506; hgnc 29233; refseq NM_020746; hgnc CHUK; EC 2.7.11.10
- inhibited_space_80S_space_ribosome_complex: symbol csa16; levels 0-1; EC 2.7.7.48; EC 2.1.1.-; UniProt P0C6X7 rep; EC 3.4.19.12; EC 3.4.22.69; hgnc rep; EC 3.1.-.-; GeneID 1489680
- inhibited_space_ribosomal_space_40S_space_SU_complex: symbol csa15; levels 0-1; EC 2.7.7.48; EC 2.1.1.-; UniProt P0C6X7 rep; EC 3.4.19.12; EC 3.4.22.69; hgnc rep; EC 3.1.-.-; GeneID 1489680
- receptor_space_complex_complex_cell: symbol csa34; levels 0-1; EC 2.7.10.2; GeneID 7297; Ensembl ENSG00000105397; refseq NM_001385197; hgnc TYK2; hgnc 12440; UniProt P29597 TYK2; UniProt O15524 SOCS1
- RIG-I:dsRNA_complex_mitochondrion: symbol csa37; levels 0-1; GeneID 23586; EC 3.6.4.13; UniProt O95786 RIGI; hgnc DDX58
- IFNs_complex: symbol csa53; levels 0-1
- RIG-I-MAVS_complex_peroxisome: symbol csa21; levels 0-1; UniProt Q7Z434 MAVS; hgnc MAVS; Ensembl ENSG00000088888; GeneID 57506; hgnc 29233; refseq NM_020746; GeneID 23586; EC 3.6.4.13
- RIG-1_space_M-Protein_complex: symbol csa35; levels 0-1; GeneID 43740571; UniProt P0DTC5; GeneID 23586; EC 3.6.4.13; UniProt O95786 RIGI; hgnc DDX58
- RIG-I-mitoMAVS_complex: symbol csa23; levels 0-1; UniProt Q7Z434 MAVS; hgnc MAVS; Ensembl ENSG00000088888; GeneID 57506; hgnc 29233; refseq NM_020746; GeneID 23586; EC 3.6.4.13
- Inhibited_space_ISGF3_space_precursor_complex: symbol csa14; levels 0-1; Ensembl ENSG00000168610; GeneID 6774; refseq NM_139276; UniProt P40763 STAT3; hgnc 11364; refseq NM_003150; hgnc STAT3; refseq NM_007315
- receptor_space_complex_complex_cell: symbol csa9; levels 0-1; GeneID 163702; hgnc IFNLR1; UniProt Q8IU57 IFNLR1; Ensembl ENSG00000185436; hgnc 18584; refseq NM_170743; hgnc JAK1; EC 2.7.10.2
- ISGF3_space_precursor_complex: symbol csa12; levels 0-1; refseq NM_007315; hgnc STAT1; UniProt P42224 STAT1; GeneID 6772; hgnc 11362; Ensembl ENSG00000115415; UniProt P52630 STAT2; hgnc STAT2
- antiviral_space_proteins_complex: symbol csa59; levels 0-1; hgnc 9437; EC 2.7.11.1; EC 2.7.10.2; hgnc EIF2AK2; UniProt P19525 EIF2AK2; refseq NM_002759; GeneID 5610; Ensembl ENSG00000055332
- Riplet:TRIM25_complex: symbol csa38; levels 0-1; fixed; EC 2.3.2.27; UniProt Q8IUD6 RNF135; hgnc 21158; refseq NM_032322; hgnc RNF135; GeneID 84282; Ensembl ENSG00000181481; GeneID 7706
- receptor_space_complex_complex_cell: symbol csa11; levels 0-1; hgnc JAK1; EC 2.7.10.2; hgnc 6190; GeneID 3716; Ensembl ENSG00000162434; UniProt P23458 JAK1; refseq NM_002227; GeneID 7297
- p38-NFkB_complex: symbol csa41; levels 0-1; UniProt Q14653 IRF3; hgnc 6118; Ensembl ENSG00000126456; refseq NM_001571; hgnc IRF3; GeneID 3661
- RIG-I:dsRNA_complex_mitochondrion: symbol csa36; levels 0-1; GeneID 23586; EC 3.6.4.13; UniProt O95786 RIGI; hgnc DDX58
- IFN-sensitive-response-element_gene: symbol sa16; levels 0-1; fixed
- IRF3_phosphorylated_mitochondrion: symbol sa88; levels 0-1; UniProt Q14653 IRF3; hgnc 6118; Ensembl ENSG00000126456; refseq NM_001571; hgnc IRF3; GeneID 3661
- IFIH1: symbol sa78; levels 0-1; fixed; hgnc 18873; GeneID 64135; refseq NM_022168; Ensembl ENSG00000115267; UniProt Q9BYX4 IFIH1; EC 3.6.4.13; hgnc IFIH1
- IFN-III_rna: symbol sa96; levels 0-1
- ISGs_rna: symbol sa14; levels 0-1
- IRF1_phosphorylated: symbol sa92; levels 0-1; GeneID 3659; hgnc 6116; hgnc IRF1; refseq NM_002198; UniProt P10914 IRF1; Ensembl ENSG00000125347
- nsp14: symbol sa80; levels 0-1; fixed
- viral_space_RNA_rna: symbol sa75; levels 0-1; fixed
- STAT2_phosphorylated: symbol sa7; levels 0-1; UniProt P52630 STAT2; hgnc STAT2; hgnc 11363; GeneID 6773; refseq NM_005419; Ensembl ENSG00000170581
- MAVS: symbol sa100; levels 0-1; fixed; UniProt Q7Z434 MAVS; hgnc MAVS; Ensembl ENSG00000088888; GeneID 57506; hgnc 29233; refseq NM_020746
- nsp16: symbol sa81; levels 0-1; fixed
- dsRNA_vesicle_rna: symbol sa125; levels 0-1
- RIG-I: symbol sa99; levels 0-1; fixed; GeneID 23586; EC 3.6.4.13; UniProt O95786 RIGI; hgnc DDX58
- RNA_rna: symbol sa128; levels 0-1; fixed
- dsRNA_rna: symbol sa93; levels 0-1
- 5'cap-viral-RNA_rna: symbol sa77; levels 0-1
- SOCS1: symbol sa45; levels 0-1; fixed; UniProt O15524 SOCS1; GeneID 8651; Ensembl ENSG00000185338; hgnc 19383; hgnc SOCS1; refseq NM_003745
- SOCS3: symbol sa46; levels 0-1; fixed; UniProt O14543 SOCS3; hgnc 19391; GeneID 9021; Ensembl ENSG00000184557; refseq NM_001378932; hgnc SOCS3
- viral_space_RNA+N-methyl-Guanine_rna: symbol sa76; levels 0-1
- PLPro: symbol sa101; levels 0-1; fixed; EC 2.7.7.48; EC 2.1.1.-; UniProt P0C6U8; UniProt P0C6X7 rep; EC 3.4.19.12; EC 3.4.22.69; hgnc rep; EC 3.1.-.-
- IRF9: symbol sa10; levels 0-1; fixed; UniProt Q00978 IRF9; refseq NM_001385400; Ensembl ENSG00000213928; hgnc IRF9; GeneID 10379; hgnc 6131
- STAT3: symbol sa11; levels 0-1; fixed; Ensembl ENSG00000168610; GeneID 6774; refseq NM_139276; UniProt P40763 STAT3; hgnc 11364; refseq NM_003150; hgnc STAT3
- STAT1_phosphorylated: symbol sa5; levels 0-1; refseq NM_007315; hgnc STAT1; UniProt P42224 STAT1; GeneID 6772; hgnc 11362; Ensembl ENSG00000115415
- M: symbol sa103; levels 0-1; fixed; GeneID 43740571; UniProt P0DTC5
- Nsp1: symbol sa70; levels 0-1; fixed; EC 2.7.7.48; EC 2.1.1.-; UniProt P0C6X7 rep; EC 3.4.19.12; EC 3.4.22.69; hgnc rep; EC 3.1.-.-; GeneID 1489680
- IRF3_phosphorylated_nucleus: symbol sa89; levels 0-1; UniProt Q14653 IRF3; hgnc 6118; Ensembl ENSG00000126456; refseq NM_001571; hgnc IRF3; GeneID 3661
- IFN-III: symbol sa97; levels 0-1

Logical rules
- ISGF3_complex: level 1 if csa12 = 1 and sa10 = 1; otherwise 0
   inputs: ISGF3_space_precursor_complex (activates), IRF9 (activates)
   PMID 30936491
- receptor_space_complex_complex_cell (csa10): level 1 if csa9 = 1 and csa60 = 1; otherwise 0
   inputs: receptor_space_complex_complex_cell (csa9) (activates), Ifn_space_lambda_complex (activates)
- Ifn_space_lambda_complex: level 1 if sa97 = 1 or csa10 = 1; otherwise 0
   inputs: IFN-III (activates), receptor_space_complex_complex_cell (csa10) (activates)
   K_D 15-65 * 10^-9 M
- 80S_space_ribosome_complex: level 1 if csa47 = 1 and csa48 = 1; otherwise 0
   inputs: ribosomal_space_60S_space_subunit_complex (activates), ribosomal_space_40S_space_subunit_complex (activates)
   PMID 32680882
- RIG-I-MAVS_complex_mitochondrion: level 1 if csa23 = 1 and csa18 = 1; otherwise 0
   inputs: RIG-I-mitoMAVS_complex (activates), IKK-TBK1_complex (activates)
   PMID 25636800
- inhibited_space_80S_space_ribosome_complex: level 1 if csa44 = 1 and sa70 = 1; otherwise 0
   inputs: 80S_space_ribosome_complex (activates), Nsp1 (activates)
   PMID 32680882
   https://doi.org/10.1101/2020.05.18.102467
- inhibited_space_ribosomal_space_40S_space_SU_complex: level 1 if csa48 = 1 and sa70 = 1; otherwise 0
   inputs: ribosomal_space_40S_space_subunit_complex (activates), Nsp1 (activates)
   PMID 32680882
   https://doi.org/10.1101/2020.05.18.102467
- receptor_space_complex_complex_cell (csa34): level 1 if csa10 = 1 and sa45 = 1; otherwise 0
   inputs: receptor_space_complex_complex_cell (csa10) (activates), SOCS1 (activates)
- RIG-I:dsRNA_complex_mitochondrion (csa37): level 1 if csa36 = 1 and csa38 = 1; otherwise 0
   inputs: RIG-I:dsRNA_complex_mitochondrion (csa36) (activates), Riplet:TRIM25_complex (activates)
   PMID 22390971
- IFNs_complex: level 1 if sa14 = 1 and csa44 = 1; otherwise 0
   inputs: ISGs_rna (activates), 80S_space_ribosome_complex (activates)
   PMID 30936491
- RIG-I-MAVS_complex_peroxisome: level 1 if sa93 = 1; otherwise 0
   inputs: dsRNA_rna (activates)
   PMID 25636800
- RIG-1_space_M-Protein_complex: level 1 if sa103 = 1 and sa99 = 1; otherwise 0
   inputs: M (activates), RIG-I (activates)
   PMID 32626922
   not yet confirmed for SARS-CoV-2! doi.org/10.3892/ijmm.2020.4636
- RIG-I-mitoMAVS_complex: level 1 if csa37 = 1 and sa100 = 1; otherwise 0
   inputs: RIG-I:dsRNA_complex_mitochondrion (csa37) (activates), MAVS (activates)
   PMID 25045870
- Inhibited_space_ISGF3_space_precursor_complex: level 1 if csa12 = 1 and sa11 = 1; otherwise 0
   inputs: ISGF3_space_precursor_complex (activates), STAT3 (activates)
   PMID 30936491
- receptor_space_complex_complex_cell (csa9): level 1 if csa10 = 1; otherwise 0
   inputs: receptor_space_complex_complex_cell (csa10) (activates)
   K_D 15-65 * 10^-9 M
- ISGF3_space_precursor_complex: level 1 if sa5 = 1 and sa7 = 1; otherwise 0
   inputs: STAT1_phosphorylated (activates), STAT2_phosphorylated (activates)
   PMID 30936491
- antiviral_space_proteins_complex: level 1 if sa14 = 1 and csa44 = 1; otherwise 0
   inputs: ISGs_rna (activates), 80S_space_ribosome_complex (activates)
   PMID 30936491
- receptor_space_complex_complex_cell (csa11): level 1 if csa10 = 1 and sa46 = 1; otherwise 0
   inputs: receptor_space_complex_complex_cell (csa10) (activates), SOCS3 (activates)
- p38-NFkB_complex: level 1 if sa89 = 1; otherwise 0
   inputs: IRF3_phosphorylated_nucleus (activates)
   PMID 25045870
- RIG-I:dsRNA_complex_mitochondrion (csa36): level 1 if csa37 = 1 and sa101 = 1 or sa99 = 1 and sa93 = 1; otherwise 0
   inputs: RIG-I:dsRNA_complex_mitochondrion (csa37) (activates), PLPro (activates), RIG-I (activates), dsRNA_rna (activates)
   PMID 25554382, PMID 25045870
   only confirmed for SARS-CoV!
- IRF3_phosphorylated_mitochondrion: level 1 if csa17 = 1 or sa88 = 1; otherwise 0
   inputs: RIG-I-MAVS_complex_mitochondrion (activates), IRF3_phosphorylated_mitochondrion (activates)
   PMID 25636800, PMID 25636800
- IFN-III_rna: level 1 if sa96 = 1 or csa41 = 1 or sa92 = 1; otherwise 0
   inputs: IFN-III_rna (activates), p38-NFkB_complex (activates), IRF1_phosphorylated (activates)
   https://www.nature.com/articles/ni.2924
- ISGs_rna: level 1 if sa16 = 1 and csa4 = 1; otherwise 0
   inputs: IFN-sensitive-response-element_gene (activates), ISGF3_complex (activates)
   PMID 30936491
- IRF1_phosphorylated: level 1 if csa21 = 1; otherwise 0
   inputs: RIG-I-MAVS_complex_peroxisome (activates)
   PMID 25045870
- STAT2_phosphorylated: level 1 if csa10 = 1; otherwise 0
   inputs: receptor_space_complex_complex_cell (csa10) (activates)
   PMID 30936491
- dsRNA_vesicle_rna: level 1 if sa93 = 1; otherwise 0
   inputs: dsRNA_rna (activates)
- dsRNA_rna: level 1 if sa128 = 1 or sa125 = 1; otherwise 0
   inputs: RNA_rna (activates), dsRNA_vesicle_rna (activates)
- 5'cap-viral-RNA_rna: level 1 if sa76 = 1 and sa81 = 1; otherwise 0
   inputs: viral_space_RNA+N-methyl-Guanine_rna (activates), nsp16 (activates)
   described for SARS-CoV, proposed to be the same in SARS-CoV-2 because of high sequence homology
- viral_space_RNA+N-methyl-Guanine_rna: level 1 if sa75 = 1 and sa80 = 1; otherwise 0
   inputs: viral_space_RNA_rna (activates), nsp14 (activates)
   described for SARS-CoV, proposed to be the same in SARS-CoV-2 because of high sequence homology
- STAT1_phosphorylated: level 1 if csa10 = 1; otherwise 0
   inputs: receptor_space_complex_complex_cell (csa10) (activates)
   PMID 30936491
- IRF3_phosphorylated_nucleus: level 1 if sa88 = 1; otherwise 0
   inputs: IRF3_phosphorylated_mitochondrion (activates)
   PMID 25636800
- IFN-III: level 1 if sa96 = 1; otherwise 0
   inputs: IFN-III_rna (activates)